# biofilm-associated metzincin Inhibitor, BamI hypothetical protein (bamI, PA2782)

Organism: Pseudomonas aeruginosa PAO1
Location: Extracellular
Specific function: protein binding